Complex sugars metabolism in an organism that the file does not name
Subsystem of OptFlux repository model iAP358, a genome-scale metabolic model of an organism that the file does not name. It holds 12 reactions.

- H2O + amylose → maltose in the cytoplasm. amyY, no gene assigned.
- maltose + phosphate → beta-D-glucose 1-phosphate + D-glucose in the cytoplasm. mapA, no gene assigned.
- trehalose 6-phosphate + phosphate ⇌ beta-D-glucose 1-phosphate + D-glucose 6-phosphate in the cytoplasm. trePP, no gene assigned.
- D-glucose 6-phosphate ⇌ beta-D-glucose 6-phosphate in the cytoplasm. pgiA, no gene assigned.
- H2O + maltose → 2 D-glucose in the cytoplasm. agl, no gene assigned.
- H2O [cytoplasm] + glycogen [cytoplasm] → alpha-dextrin [extracellular]. amyY, no gene assigned.
- alpha-dextrin [extracellular] → D-glucose [cytoplasm]. dexA, no gene assigned.
- H2O [cytoplasm] + amylose [cytoplasm] → alpha-dextrin [extracellular]. amyY, no gene assigned.
- H2O + glycogen → maltose in the cytoplasm. amyY, no gene assigned.
- sucrose + H2O → D-glucose + D-fructose in the cytoplasm. agl, no gene assigned.
- gentobiose + H2O → 2 beta-D-glucose in the cytoplasm. bglS, no gene assigned.
- H2O + cellobiose → 2 beta-D-glucose in the cytoplasm. bglS, no gene assigned.